MNXR140631: reaction in the MetaNetX namespace

Reaction: 8-O-methylfusarubin alcohol = 8-O-methyl-5,10-dihydroxy-fusarubinaldehdye
Mass and charge balanced.
EC numbers: 1.1.1

The same reaction in each source database:
- MetaCyc RXN-16861: 8-O-methyl-5,10-dihydroxy-fusarubinaldehdye => 8-O-methylfusarubin alcohol
- ModelSEED rxn43162: 8-O-methyl-5,10-dihydroxy-fusarubinaldehdye = 8-O-methylfusarubin alcohol
